Cdk5 Directly Targets Nuclear p21CIP1 and Promotes Cancer Cell Growth.
Source: Biofactoid, through Pathway Commons. Organism: Homo sapiens.
Pathway Commons derived these pairs by rule from the database's reactions. Any PMIDs belong to those reactions, and may not test the pair.

Network:
Each of CDK5, CDK5R1 controls phosphorylation of TCEAL1.
Found in complexes with one another: CDK5, CDK5R1 [PMID 14681455, 18507738].

Genes (3): CDK5, CDK5R1, TCEAL1